Phage Portal Protein (PPP) Superfamily (Transporter Classification Database)

Phage portal proteins are found in phage, bacteria and archaea, and are usually about 500 aas +/-100 aas, but smaller and larger members are known. The 3-D structures of several have been solved, and these proteins all have the same fold.
1.W.1 - The Phage Portal Protein 1 (PPP1) Family1.W.2 - The Phage Portal Protein 2 (PPP2) Family
1.W.3 - The Phage Portal Protein 3 (PPP3) Family
1.W.5 - The (Lambda) Phage Portal Protein 5 (PPP5) Family
1.W.7 - The (Bacillus Phage SPP1) Portal Protein 7 (PPP7) Family
1.W.8 - The (Enterobacterial phage T4) Portal Protein 8 (PPP8) Family
1.W.9 - The Escherichia coli Mu Phage Portal Protein 9 (PPP9) Family
1.W.10 - The (Enterobacterial Phage T7) Portal Protein 10 (PPP10) Family